1-heptadecene (cpd24227) in ModelSEED biochemistry

formula C17H34, charge 0, mass 238.0; SMILES C=CCCCCCCCCCCCCCCC; InChIKey ADOBXTDBFNCOBN-UHFFFAOYSA-N

MetaCyc CPD-14223

Formed in:
- H2O2 + H+ + ocdca => 2 H2O + CO2 + 1-heptadecene (rxn23498)
- 4 H+ + Malonyl-CoA + Palmitoyl-ACP <=> CoA + 2 CO2 + ACP + 1-heptadecene (rxn23512, EC 2.3.1.-)
- H+ + Malonyl-CoA + Palmitoyl-ACP + Donor-H2 <=> CoA + 2 CO2 + ACP + Acceptor + 1-heptadecene (rxn59482)